ZNF749: pathway-derived functional interactions
Reactome functional interaction network. Organism: Homo sapiens.

ZNF749 is acted on by [expression control] SIX5.